Reaction: Monogalactosyldiacylglycerol (1-(9Z,12Z)-octadecadienoyl,2-(7Z,10Z,13Z)-hexadecatrienoyl, 18:2(9Z,12Z)/16:3(7Z,10Z,13Z)) (MNXM146175) + a reduced ferredoxin [iron-sulfur] cluster (MNXM169) + 4 NADP(+) (MNXM5) + 2 H2O (WATER) = Monogalactosyldiacylglycerol (1-(9Z)-octadecenoyl,2-(7Z,10Z,13Z)-hexadecatrienoyl, 18:1(9Z)/16:3(7Z,10Z,13Z)) (MNXM147158) + an oxidized ferredoxin [iron-sulfur] cluster (MNXM178) + O2 (MNXM735438) + 4 NADPH (MNXM738702)
Not balanced or not checked.
Compounds:
- Monogalactosyldiacylglycerol (1-(9Z,12Z)-octadecadienoyl,2-(7Z,10Z,13Z)-hexadecatrienoyl, 18:2(9Z,12Z)/16:3(7Z,10Z,13Z)) (MNXM146175; biggM:mgdg1829Z12Z1637Z10Z13Z)
- a reduced ferredoxin [iron-sulfur] cluster (MNXM169; metacycM:Reduced-ferredoxins), Fe2S2*8, charge 1, SMILES [*][*][Fe+2]1([*][*])[S-2][Fe+3]([*][*])([*][*])[S-2]1
- NADP(+) (MNXM5; chebi:58349), C21H25N7O17P3, charge -3, SMILES NC(=O)C1=CC=C[N+]([C@@H]2O[C@H](COP(=O)([O-])OP(=O)([O-])OC[C@H]3O[C@@H](N4C=NC5=C4N=CN=C5N)[C@H](OP(=O)([O-])[O-])[C@@H]3O)[C@@H](O)[C@H]2O)=C1
- H2O (WATER; mnx:WATER), H2O, charge 0, SMILES [H]O[H]
- Monogalactosyldiacylglycerol (1-(9Z)-octadecenoyl,2-(7Z,10Z,13Z)-hexadecatrienoyl, 18:1(9Z)/16:3(7Z,10Z,13Z)) (MNXM147158; biggM:mgdg1819Z1637Z10Z13Z)
- an oxidized ferredoxin [iron-sulfur] cluster (MNXM178; metacycM:Oxidized-ferredoxins), Fe2S2*8, charge 2, SMILES [*][*][Fe+3]1([*][*])[S-2][Fe+3]([*][*])([*][*])[S-2]1
- O2 (MNXM735438; chebi:15379), O2, charge 0, SMILES O=O
- NADPH (MNXM738702; chebi:57783), C21H26N7O17P3, charge -4, SMILES NC(=O)C1=CN([C@@H]2O[C@H](COP(=O)([O-])OP(=O)([O-])OC[C@H]3O[C@@H](N4C=NC5=C4N=CN=C5N)[C@H](OP(=O)([O-])[O-])[C@@H]3O)[C@@H](O)[C@H]2O)C=CC1

The same reaction in each source database:
- BiGG: Reduced ferredoxin + 2 H2O H2O + Monogalactosyldiacylglycerol (1-(9Z,12Z)-octadecadienoyl,2-(7Z,10Z,13Z)-hexadecatrienoyl, 18:2(9Z,12Z)/16:3(7Z,10Z,13Z)) + 4 Nicotinamide adenine dinucleotide phosphate = Oxidized ferredoxin + Monogalactosyldiacylglycerol (1-(9Z)-octadecenoyl,2-(7Z,10Z,13Z)-hexadecatrienoyl, 18:1(9Z)/16:3(7Z,10Z,13Z)) + 4 Nicotinamide adenine dinucleotide phosphate - reduced + O2 O2
- ModelSEED: 4 NADPH + O2 + Oxidizedferredoxin + Monogalactosyldiacylglycerol (1-(9Z)-octadecenoyl,2-(7Z,10Z,13Z)-hexadecatrienoyl, 18:1(9Z)/16:3(7Z,10Z,13Z)) = 2 H2O + 4 NADP + Reducedferredoxin + Monogalactosyldiacylglycerol (1-(9Z,12Z)-octadecadienoyl,2-(7Z,10Z,13Z)-hexadecatrienoyl, 18:2(9Z,12Z)/16:3(7Z,10Z,13Z))

Names: Omega-6 desaturase (18:2(9Z,12Z)/16:3(7Z,10Z,13Z)) (MGDG); omega-6 desaturase (18:2(9Z,12Z)/16:3(7Z,10Z,13Z)) (MGDG); R_MGDGW6DS1829Z12Z1637Z10Z13Z

Source identifiers: BiGG MGDGW6DS1829Z12Z1637Z10Z13Z, ModelSEED rxn34993
MetaNetX MNXR101548
